# Podorhizol beta-D-glucoside
KEGG compound C10876

Properties
  Formula: C28H34O13
  Exact mass: 578.1999
  Mol weight: 578.56

Classification
  Phytochemical compounds > Phenylpropanoids > Lignans > Lignan glycosides

Cross-references
  CAS: 17187-73-4
  PubChem: 13059
  KNApSAcK: C00002621
  NIKKAJI: J2.389.698B
